Organism: Brevibacillus brevis (strain 47 / JCM 6285 / NBRC 100599)

Member: GTP 3',8-cyclase, gene moaA (BBR47_16060), UniProt C0Z9B3, EC 4.1.99.22
  GTP + AH2 + S-adenosyl-L-methionine = (8S)-3',8-cyclo-7,8-dihydroguanosine 5'-triphosphate + 5'-deoxyadenosine + L-methionine + A + H(+) [RHEA:49576]
  Cofactors: [4Fe-4S] cluster
  Function: Catalyzes the cyclization of GTP to (8S)-3',8-cyclo-7,8-dihydroguanosine 5'-triphosphate.
  Evidence for the pathway: by sequence model
Member: Cyclic pyranopterin monophosphate synthase, gene moaC (BBR47_41870), UniProt C0ZHP0, EC 4.6.1.17
  (8S)-3',8-cyclo-7,8-dihydroguanosine 5'-triphosphate = cyclic pyranopterin phosphate + diphosphate [RHEA:49580]
  Function: Catalyzes the conversion of (8S)-3',8-cyclo-7,8-dihydroguanosine 5'-triphosphate to cyclic pyranopterin monophosphate (cPMP).
  Evidence for the pathway: by sequence model

Pathway: molybdopterin biosynthesis (cofactor biosynthesis) in Brevibacillus brevis (strain 47 / JCM 6285 / NBRC 100599).
